Biotransformation rule bt0311: 2,4-Dinitrophenol hydride complex derivative -> 2,4-Dinitrocyclohexanone derivative (EAWAG-BBD)

Aerobic Likelihood: Unlikely
EAWAG-BBD Reaction(s):
- TNP Hydride Meisenheimer complex ([O-][N+]([O-])=C1CC(C(=O)C(=C1)[N+]([O-])=O)=[N+]([O-])[O-]) + H- => TNP Dihydride Meisenheimer complex (aci form) ([O-][N+]([O-])=C1CC(C(=O)C(C1)=[N+]([O-])[O-])=[N+]([O-])[O-]); catalysed by hydride transferase 1 (EC 1.3.99.-); reference: Heiss G, Hofmann KW, Trachtmann N, Walters DM, Rouviere P, Knackmuss HJ. Microbiology (2002) 148(Pt 3): 799-806.
Comments:
This rule is part of the di- and trinitrophenol pathway super rule (bt0378).